Kinetic measurements of one enzymatic reaction
Homo sapiens: histamine N-methyltransferase (EC 2.1.1.8), HNMT (P50135). Source: Mutations in the histamine N-methyltransferase gene, HNMT, are associated with nonsyndromic autosomal recessive intellectual disability (PMID 26206890).
  forward direction; tissue blood; recombinant; pH 8, 25 °C; kcat 0.00821 ± 0.00016 s^-1, concentration(unknown compound) 1e-06 M, Vmax 8210 ± 160 M^-1 s^-1, Km(Histamine) 5.47e-06 ± 1.41e-06 M, concentration(S-Adenosyl-L-methionine) 0.0001 M, concentration(Histamine) 0.002 M
  forward direction; tissue blood
Homo sapiens: histamine N-methyltransferase (EC 2.1.1.8), HNMT (P50135). Source: Human erythrocyte histamine N-methyltransferase: radiochemical microassay and biochemical properties (PMID 4028443).
  forward direction; tissue erythrocyte; 37 °C; Km(S-Adenosyl-L-methionine) 2.8e-06 M, concentration(Histamine) 2.5e-05 to 0.0002 M, concentration(S-Adenosyl-L-methionine) 7.5e-07 to 1.2e-05 M, Km(Histamine) 5e-05 M
  forward direction; tissue erythrocyte; inhibited by Amodiaquine
  forward direction; tissue erythrocyte; inhibited by Amodiaquine; rate law Noncompetitive inhibition; 37 °C; concentration(S-Adenosyl-L-methionine) 1.2e-05 M, concentration(Amodiaquine) 3.3e-07 to 1e-05 M, concentration(Histamine) 2e-05 to 0.0003 M, Ki(Amodiaquine) 4.8e-08 M, Ki(Amodiaquine) 1e-07 M
Mus musculus: histamine N-methyltransferase (EC 2.1.1.8), Hnmt (Q91VF2). Source: Mouse histamine N-methyltransferase: cDNA cloning, expression, gene cloning and chromosomal localization (PMID 11475331).
  forward direction; tissue liver; rate law Michaelis-Menten; recombinant; 37 °C; concentration(Histamine) 3.75e-05 M, Km(S-Adenosyl-L-methionine) 5.8e-06 M, concentration(S-Adenosyl-L-methionine) 1.5e-06 to 2.5e-05 M
  forward direction; tissue liver; rate law Michaelis-Menten; recombinant; 37 °C; concentration(Histamine) 1.2e-06 to 7.5e-05 M, concentration(S-Adenosyl-L-methionine) 1.25e-05 M, Km(Histamine) 5.3e-06 M
Rattus rattus: histamine N-methyltransferase (EC 2.1.1.8).
  forward direction; pH 7.5, 37 °C; concentration(S-Adenosyl-L-methionine) 5e-06 to 8e-05 M, Km(Histamine) 7.3e-06 M, concentration(Histamine) 1e-06 to 3.2e-05 M, Km(S-Adenosyl-L-methionine) 1.3e-05 M
  forward direction; rate law Noncompetitive product inhibition; recombinant; pH 6, 37 °C; concentration(S-Adenosyl-L-methionine) 5e-06 to 4e-05 M, concentration(N-Methylhistamine) 2e-05 to 0.00015 M, Ki(N-Methylhistamine) 0.000101 ± 1.3e-05 M, concentration(Histamine) 2e-06 to 1e-05 M
  forward direction; rate law Noncompetitive product inhibition; pH 6, 37 °C; Ki(N-Methylhistamine) 8.2e-05 ± 1.4e-05 M, concentration(Histamine) 2e-06 to 1e-05 M, concentration(S-Adenosyl-L-methionine) 5e-06 to 4e-05 M, concentration(N-Methylhistamine) 2e-05 to 0.00015 M
Rattus rattus: histamine N-methyltransferase (EC 2.1.1.8), Hnmt (Q01984). Source: Histamine N-methyltransferase from rat kidney. Cloning, nucleotide sequence, and expression in Escherichia coli cells (PMID 1639806).
  forward direction; tissue kidney; recombinant; pH 7.5, 37 °C; Km(Histamine) 7.1e-06 M, Km(S-Adenosyl-L-methionine) 6.3e-06 M, concentration(S-Adenosyl-L-methionine) 5e-06 to 8e-05 M, concentration(Histamine) 1e-06 to 3.2e-05 M
  forward direction; tissue kidney; inhibited by SK&F 91488; rate law Noncompetitive inhibition; recombinant; pH 6, 37 °C; Ki(SK&F 91488) 1.85e-06 ± 2.5e-07 M, concentration(SK&F 91488) 5e-07 to 4e-06 M, concentration(Histamine) 2e-06 to 1e-05 M, concentration(S-Adenosyl-L-methionine) 5e-06 to 4e-05 M
  forward direction; tissue kidney; rate law Product inhibition; recombinant; pH 6, 37 °C; concentration(S-Adenosyl-L-methionine) 5e-06 to 4e-05 M, concentration(S-Adenosyl-L-homocysteine) 5e-06 to 2e-05 M, concentration(Histamine) 2e-06 to 1e-05 M, Ki(S-Adenosyl-L-homocysteine) 9.9e-06 ± 1.4e-06 M
  forward direction; tissue kidney; rate law Noncompetitive with substrate inhibition; recombinant; pH 6, 37 °C; concentration(S-Adenosyl-L-methionine) 5e-06 to 0.00016 M, concentration(Histamine) 2.5e-05 to 0.00015 M, Ki(Histamine) 0.000121 ± 1.4e-05 M
  forward direction; tissue kidney; inhibited by SK&F 91488; rate law Noncompetitive inhibition; pH 6, 37 °C; Ki(SK&F 91488) 1.93e-06 ± 1.9e-07 M, concentration(Histamine) 2e-06 to 1e-05 M, concentration(SK&F 91488) 5e-07 to 4e-06 M, concentration(S-Adenosyl-L-methionine) 5e-06 to 4e-05 M
  forward direction; tissue kidney; rate law Product inhibition; pH 6, 37 °C; concentration(Histamine) 2e-06 to 1e-05 M, concentration(S-Adenosyl-L-homocysteine) 5e-06 to 2e-05 M, concentration(S-Adenosyl-L-methionine) 5e-06 to 4e-05 M, Ki(S-Adenosyl-L-homocysteine) 8.1e-06 ± 2e-06 M
  forward direction; tissue kidney; rate law Noncompetitive with substrate inhibition; pH 6, 37 °C; concentration(Histamine) 2.5e-05 to 0.00015 M, Ki(Histamine) 0.000127 ± 9e-06 M, concentration(S-Adenosyl-L-methionine) 5e-06 to 0.00016 M

Reaction: S-Adenosyl-L-methionine + Histamine <-> S-Adenosyl-L-homocysteine + N-Methylhistamine (SABIO-RK)